MNXR162696: Sphingomyelin Synthase, Formation of Sm (D18:0/24:0)

Reaction: Ceramide (homo sapiens) (MNXM1103817) + phosphatidylcholine(1+) (MNXM726687) = Diacylglycerol (homo sapiens) (MNXM738565) + Sm (D18:0/25:0), Sphingomyelin (MNXM744901)
Not balanced or not checked.
Compounds:
- Ceramide (homo sapiens) (MNXM1103817; biggM:crm_hs), C19H36NO3*, charge 0, SMILES [*]C(=O)N[C@@H](CO)[C@H](O)/C=C/CCCCCCCCCCCCC
- phosphatidylcholine(1+) (MNXM726687; chebi:49183), C10H19NO8P*2, charge 1, SMILES [*]C(=O)OCC(COP(=O)(O)OCC[N+](C)(C)C)OC([*])=O
- Diacylglycerol (homo sapiens) (MNXM738565; biggM:dag_hs), C47H68O5, charge 0, SMILES CCC=CC/C=C\C/C=C\C/C=C\C/C=C\CC=CCCC(=O)OC[C@H](CO)OC(=O)CC/C=C\C/C=C\C/C=C\C/C=C\C/C=C\C/C=C\CC
- Sm (D18:0/25:0), Sphingomyelin (MNXM744901; biggM:sphmyln1825_hs), C48H100N2O6P, charge 1, SMILES CCCCCCCCCCCCCCCCCCCCCCCCC(=O)NC(COP(=O)(O)OCC[N+](C)(C)C)C(O)CCCCCCCCCCCCCCC

The same reaction in each source database:
- BiGG SMS15 (Sphingomyelin Synthase, Formation of Sm (D18:0/24:0)): Diacylglycerol (homo sapiens) + Sm (D18:0/25:0), Sphingomyelin = Ceramide (homo sapiens) + Phosphatidylcholine (homo sapiens)
